Organism: Staphylococcus haemolyticus (strain JCSC1435)

Sub-pathway: 5-phospho-alpha-D-ribose 1-diphosphate from D-ribose 5-phosphate (route I)
Step 1 of 1: Ribose-phosphate pyrophosphokinase, gene prs (SH2511), UniProt Q4L3F7, EC 2.7.6.1
  D-ribose 5-phosphate + ATP = 5-phospho-alpha-D-ribose 1-diphosphate + AMP + H(+) [RHEA:15609]
  Cofactors: Mg(2+)
  Location: Cytoplasm
  Function: Involved in the biosynthesis of the central metabolite phospho-alpha-D-ribosyl-1-pyrophosphate (PRPP) via the transfer of pyrophosphoryl group from ATP to 1-hydroxyl of ribose-5-phosphate (Rib-5-P).
  Evidence for the pathway: by sequence model

Pathway: 5-phospho-alpha-D-ribose 1-diphosphate biosynthesis (metabolic intermediate biosynthesis) in Staphylococcus haemolyticus (strain JCSC1435).
